MNXR153234: cobalt-precorrin-4 methyltransferase

Reaction: S-adenosyl-L-homocysteine + H(+) + Co-precorrin-5A = S-adenosyl-L-methionine + Co-precorrin-4
Mass and charge balanced.
Compounds:
- S-adenosyl-L-homocysteine (MNXM1102167; chebi:57856), C14H20N6O5S, charge 0, SMILES NC1=NC=NC2=C1N=CN2[C@@H]1O[C@H](CSCC[C@H]([NH3+])C(=O)[O-])[C@@H](O)[C@H]1O
- H(+) (MNXM1; mnx:PROTON), H, charge 1, SMILES [H+]
- Co-precorrin-5A (MNXM2508; chebi:60062), C45H45CoN4O16, charge -7, SMILES CC1OC(=O)C[C@@]2(C)[C@H](CCC(=O)[O-])C3=CC4=[N+]5C(=C(CCC(=O)[O-])[C@]4(C)CC(=O)[O-])C[C@@]4(C)C(CC(=O)[O-])=C(CCC(=O)[O-])C6=CC7=[N+]8C(=C(CC(=O)[O-])[C@@]7(C)CCC(=O)[O-])C12N3[Co-2]58N64
- S-adenosyl-L-methionine (MNXM1363767; chebi:59789), C15H23N6O5S, charge 1, SMILES C[S+](CC[C@H]([NH3+])C(=O)[O-])C[C@H]1O[C@@H](N2C=NC3=C2N=CN=C3N)[C@H](O)[C@@H]1O
- Co-precorrin-4 (MNXM732833; chebi:60061), C44H43CoN4O16, charge -7, SMILES CC1OC(=O)C[C@@]2(C)[C@H](CCC(=O)[O-])C3=CC4=[N+]5C(=CC6=C(CC(=O)[O-])C(CCC(=O)[O-])=C7CC8=[N+]9C(=C(CC(=O)[O-])[C@@]8(C)CCC(=O)[O-])C12N3[Co-2]95N67)[C@@H](CCC(=O)[O-])[C@]4(C)CC(=O)[O-]
EC numbers: 2.1.1.271 (cobalt-precorrin-4 methyltransferase)

The same reaction in each source database:
- KEGG R05810 (cobalt-precorrin-4 methyltransferase): Cobalt-precorrin 4 + S-Adenosyl-L-methionine <=> Cobalt-precorrin 5A + S-Adenosyl-L-homocysteine
- Rhea 26277: Co-precorrin-4 + S-adenosyl-L-methionine = Co-precorrin-5A + S-adenosyl-L-homocysteine + H(+)
